Balinatunfib (USAN/INN)
KEGG drug D13339

## Properties
Formula: C27H24F2N6O2
Exact mass: 502.1929
Mol weight: 502.51

## Efficacy
Anti-inflammatory

## Targets
TNFRSF1 (CD120)

## Pathways of the targets
Cytokine-cytokine receptor interaction (hsa04060)
TNF signaling pathway (hsa04668)
Adipocytokine signaling pathway (hsa04920)

## Classification
Target-based classification of drugs > Signaling molecules and receptors > Cytokine receptors > Tumor necrosis factor receptors > TNFRSF1 (CD120)

## Comment
Treatment of inflammatory and autoimmune diseases

## Cross-references
CAS: 2248726-53-4
PubChem: 528799042
